2-anisidine
Rattus norvegicus, Comparative Toxicogenomics Database, MeSH C003898

2-anisidine results in increased expression of:
- Cyp1a1, Cyp1a2, Nqo1 (PMID 11409192)

2-anisidine results in increased expression of protein:
- Cyp1a1 (PMID 16601807)

2-anisidine results in decreased activity of protein:
- Tpo (PMID 26884060)

Interactions in context:
- CYP1A1 protein results in increased oxidation of 2-anisidine (PMID 16601807)
- CYP2B2 protein results in increased oxidation of 2-anisidine (PMID 16601807)

Effects on cell and tissue processes:
- 2-anisidine results in increased tissue regeneration, in Kidney Cortex, Kidney Tubules, Proximal (PMID 28321044)
